MNXR184750: gamma-glutamylcyclotransferase

Reaction: L-Amino-Acids + 5-oxo-L-proline = 5-L-GLUTAMYL-L-AMINO-ACID
Not balanced or not checked.
EC numbers: 4.3.2.9 (gamma-glutamylcyclotransferase)

The same reaction in each source database:
- ModelSEED rxn42684: 5-L-GLUTAMYL-L-AMINO-ACID = 5-Oxoproline + L-Amino-Acids
